JAML: pathway-derived functional interactions
Reactome functional interaction network. Organism: Homo sapiens.

- JAML is acted on by [activation] ITGA4, ITGB1.
- JAML is functionally linked, without direction, to [same complex, shared input] CXADR.